RNGTT (Homo sapiens): relations recorded in Comparative Toxicogenomics Database
Pathway Commons computed the links between genes from records about chemicals. Many just mean that two genes share a chemical or a treatment in the cited papers.

RNGTT has its state changed by AQP7 [PMID 11972053, 32406909]; AQP9 [PMID 11972053, 19341753, 32406909]; AS3MT [PMID 28537708, 32406909]; CTSL [PMID 23968587, 32406909]; GSTO1 [PMID 16930657, 32406909]; PNP [PMID 12928150, 19248796, 32406909]; SLCO1B1 [PMID 16479312, 32406909].
RNGTT is affected by (-)-epigallocatechin 3-gallate [PMID 22079256]; 2-methylcholine [PMID 21179406]; Aflatoxin B2 alpha [PMID 30157460]; Lactic Acid [PMID 30851411]; Mercury [PMID 16823088]; aflatoxin B1 [PMID 20106945, 22100608, 30157460]; aristolochic acid A [PMID 33212167]; arsenite(3-) [PMID 32406909]; atrazine [PMID 22378314]; benzo[a]pyrene [PMID 20064835, 20106945, 21632981, 30157460]; benzo[a]pyrene diol epoxide I [PMID 19150397, 20382639]; benzo[e]pyrene [PMID 30157460]; bisphenol A [PMID 20678512, 26063408, 28196854, 34947998]; cisplatin [PMID 19561079, 27392435]; geldanamycin [PMID 26705709, 30166341]; methapyrilene [PMID 30157460]; methotrexate [PMID 24449571]; methyl methanesulfonate [PMID 23649840]; nickel atom [PMID 24768652]; onalespib [PMID 30166341]; potassium chromate [PMID 22079256]; radicicol [PMID 30166341]; sunitinib [PMID 31533062]; testosterone enanthate [PMID 17440010]; trichostatin A [PMID 24935251].
RNGTT is affected by uranium atom [PMID 15672453].
RNGTT is in a complex with G3BP1.